Rbbp9 (MGI:MGI:1347074)
GO-CAM causal activity model. Organism: Mus musculus.

Annotated activities:
- Rbbp9 acts causally upstream of or within positive regulation of gene expression (occurs in fibroblast; occurs in lung; input Ptger2) [direct assay: PMID 32484881]
- Rbbp9 has no recorded molecular function [no data found: GO_REF:0000015]
- Rbbp9 acts causally upstream of or within type II pneumocyte differentiation [direct assay: PMID 32484881]
- Rbbp9 acts causally upstream of or within interleukin-33 production (occurs in lung; occurs in fibroblast) [direct assay, mutant phenotype: PMID 32484881]
- Rbbp9 acts causally upstream of or within interleukin-33 production (occurs in pulmonary alveolar type 2 cell; occurs in lung) [direct assay: PMID 32484881]
- Rbbp9 acts causally upstream of or within positive regulation of gene expression (occurs in fibroblast; occurs in lung; input Il33) [direct assay: PMID 32484881]
- Rbbp9 acts causally upstream of or within response to nematode (occurs in lung) [mutant phenotype: PMID 32484881]
- Rbbp9 acts causally upstream of or within positive regulation of gene expression (occurs in lung; occurs in fibroblast; input Ptges) [direct assay: PMID 32484881]
- Rbbp9 acts causally upstream of or within positive regulation of gene expression (occurs in fibroblast; occurs in lung; input Ptgs2) [direct assay: PMID 32484881]